# C1y-C1y:C1y+*-*+O2x:C1y+O1a-C1y+O1a; C1y-C6a:C1y+*-*+O6a:C1y+O1a-C1y+O6a; O1a-O2x:*-C1y:C1y-C1y
KEGG reaction class RC00465 (atom-type changes at the reaction centre, the different atoms and the matched atoms)

Substrate-product pairs
- myo-Inositol / D-Glucuronate

Reactions
- myo-Inositol + Oxygen <=> D-Glucuronate + H2O (R01184)

Pathways
- Ascorbate and aldarate metabolism (rn00053)
- Inositol phosphate metabolism (rn00562)
- Metabolic pathways (rn01100)
- Biosynthesis of nucleotide sugars (rn01250)

Orthologs
- inositol oxygenase [EC:1.13.99.1] (K00469)
